EC 2.1.1.280, selenocysteine Se-methyltransferase (SABIO-RK enzyme)
Other names: SMT
Class: Transferases > Transferring one-carbon groups > Methyltransferases

Reactions measured:
- S-Adenosyl-L-methionine + L-Selenocysteine <-> S-Adenosyl-L-homocysteine + Se-Methyl-L-selenocysteine
- S-Adenosyl-L-methionine + Selenohomocysteine <-> S-Adenosyl-L-homocysteine + Selenomethionine
- S-Adenosyl-L-methionine + Selenocysteine <-> S-Adenosyl-L-homocysteine + Se-Methylselenocysteine